# CXCL17
Organism: Homo sapiens
Protein name: C-X-C motif chemokine 17

Receptors in cell-cell communication lists:
- GPR35 (G protein-coupled receptor 35): listed by CellPhoneDB (via LIANA), CellTalkDB, NicheNet v2, connectomeDB2020; secreted ligand; PMID 25411203
- ACKR5 (Atypical chemokine receptor 5): listed by ConnectomeDB2025
- CXCR4 (C-X-C chemokine receptor type 4): listed by ConnectomeDB2025; PMID 38502733
- NRP1 (Neuropilin-1): listed by ConnectomeDB2025; PMID 38502733